Cycloheximide (part 1 of 2)
Mus musculus, Comparative Toxicogenomics Database, MeSH D003513

Cycloheximide results in increased expression of mRNA:
- Cish, Socs1, Socs2, Socs3, Socs4, Socs5, Socs6, Socs7 (PMID 23237828)
- Cyp1a1 (PMID 17606337)
- Cyp2a5 (PMID 9007836)
- Fmo3 (PMID 20570689)
- Fos (PMID 9094091)
- Il6 (PMID 12185005)
- Mt1 (PMID 14998373)
- St18 (PMID 23236509)
- Tiparp (PMID 12147270)
- Vegfa (PMID 10788502)

Cycloheximide results in decreased expression of protein:
- Ctnnb1 (PMID 27693619)
- Gpx4 (PMID 38960301)
- Hmox1 (PMID 24255720)
- Il5 (PMID 23150660)
- Lepr (PMID 31199479)
- Nedd4 (PMID 31325559)
- Nfe2l2 (PMID 12441344)
- Sesn2 (PMID 25637945)
- Timm17a (PMID 24315374)

Cycloheximide results in increased activity of protein:
- Casp3, Casp9 (PMID 14502240)
- Map2k1 (PMID 23237828)

Cycloheximide results in decreased expression of mRNA:
- Gsta1, Nqo1 (PMID 16243960)
- Elovl3 (PMID 17726147)

Cycloheximide results in increased localization of protein:
- Ahr (PMID 12002481)

Cycloheximide affects the expression of mRNA:
- Ccnd3 (PMID 9094091)

Cycloheximide results in decreased degradation of protein:
- Csnk2b (PMID 37302538)

Cycloheximide results in increased expression of protein:
- Dnase1l3 (PMID 15118903)

Cycloheximide results in increased phosphorylation of protein:
- Eif2s1 (PMID 24315374)

Cycloheximide results in increased susceptibility to protein:
- Fas (PMID 8932996)

Cycloheximide results in decreased expression of:
- Hif1a (PMID 24221993)

Cycloheximide results in increased degradation of protein mutant form:
- Sort1 (PMID 25805502)

Interactions in context:
- Cycloheximide inhibits the reaction [Thapsigargin affects the localization of AGO3 mRNA] (PMID 29576526)
- AHR protein promotes the reaction [Cycloheximide results in increased expression of TIPARP mRNA] (PMID 12147270)
- Cycloheximide inhibits the reaction [Tetrachlorodibenzodioxin results in increased degradation of AHR protein] (PMID 10777561, 12002481, 16226227)
- Cycloheximide promotes the reaction [Methylcholanthrene promotes the reaction [AHR protein binds to CYP1A1 enhancer]] (PMID 20570689)
- Cycloheximide promotes the reaction [Tetrachlorodibenzodioxin affects the localization of AHR protein] (PMID 10777561)
- Cycloheximide results in increased activity of [AHR protein binds to ARNT protein] (PMID 12002481)
- [Cycloheximide results in increased activity of [AHR protein binds to ARNT protein]] which results in increased expression of CYP1A1 mRNA (PMID 12002481)
- [Tretinoin co-treated with Cycloheximide] results in increased expression of AHR mRNA (PMID 21807577)
- Cycloheximide promotes the reaction [Methylcholanthrene promotes the reaction [ARNT protein binds to CYP1A1 enhancer]] (PMID 20570689)
- Cycloheximide inhibits the reaction [benzyloxycarbonylleucyl-leucyl-leucine aldehyde results in increased expression of ATF3 protein] (PMID 23593480)
- Cycloheximide inhibits the reaction [benzyloxycarbonylleucyl-leucyl-leucine aldehyde results in increased expression of ATF4 protein] (PMID 23593480)
- BAP1 inhibits the reaction [Cycloheximide results in increased degradation of BRCA1 protein] (PMID 37414201)
- Cycloheximide inhibits the reaction [[Genistein co-treated with Zinc] results in increased expression of BGLAP mRNA] (PMID 17203194)
- Cycloheximide inhibits the reaction [[Genistein co-treated with Zinc Sulfate] results in increased expression of BGLAP mRNA] (PMID 17203194)
- Cycloheximide inhibits the reaction [manganese chloride results in increased expression of BNIP3 protein] (PMID 19442826)
- Cycloheximide inhibits the reaction [Thapsigargin affects the localization of BRCA1 mRNA] (PMID 29576526)
- Cycloheximide inhibits the reaction [aluminum maltolate results in increased activity of CASP3 protein] (PMID 15537749)
- Cycloheximide inhibits the reaction [Cryptoxanthins promotes the reaction [Zinc Sulfate results in increased expression of CASP3 mRNA]] (PMID 18636177)
- Cycloheximide inhibits the reaction [[CSF1 protein co-treated with TNFSF11 protein co-treated with Cryptoxanthins] promotes the reaction [Zinc Sulfate results in increased expression of CASP3 mRNA]] (PMID 18636177)
- Cycloheximide inhibits the reaction [[CSF1 protein co-treated with TNFSF11 protein co-treated with Zinc Sulfate] promotes the reaction [Cryptoxanthins results in increased expression of CASP3 mRNA]] (PMID 18636177)
- Cycloheximide inhibits the reaction [Genistein promotes the reaction [[Zinc Sulfate co-treated with CSF1 protein co-treated with TNFSF11 protein] results in increased expression of CASP3 mRNA]] (PMID 17295206)
- Cycloheximide inhibits the reaction [Genistein promotes the reaction [Zinc Sulfate results in increased expression of CASP3 mRNA]] (PMID 17295206)
- Cycloheximide inhibits the reaction [Zinc Sulfate promotes the reaction [Cryptoxanthins results in increased expression of CASP3 mRNA]] (PMID 18636177)
- CBL protein affects the reaction [Cycloheximide results in decreased expression of CTNNB1 protein] (PMID 39880321)
- Cycloheximide affects the reaction [Estradiol affects the expression of CCND3 mRNA] (PMID 9094091)
- Cycloheximide inhibits the reaction [Tetradecanoylphorbol Acetate results in increased expression of and results in increased activity of CD44 protein] (PMID 9929743)
- Cycloheximide promotes the reaction [Dexamethasone results in decreased expression of CDKN1A protein] (PMID 28940008)
- Cycloheximide promotes the reaction [Semaxinib results in increased expression of CDKN1A mRNA] (PMID 28424418)
- Cycloheximide results in decreased expression of and affects the localization of CNR1 protein (PMID 27513693)
- Cycloheximide inhibits the reaction [Tretinoin results in increased expression of COL10A1 mRNA] (PMID 16350840)
- Cycloheximide inhibits the reaction [Cryptoxanthins results in increased expression of COL1A1 mRNA] (PMID 15962303)
- Cycloheximide inhibits the reaction [[Genistein co-treated with Zinc] results in increased expression of COL1A1 mRNA] (PMID 17203194)
- Cycloheximide inhibits the reaction [[Genistein co-treated with Zinc Sulfate] results in increased expression of COL1A1 mRNA] (PMID 17203194)
- Cycloheximide inhibits the reaction [Thapsigargin affects the localization of CREB1 mRNA] (PMID 29576526)
- Cycloheximide inhibits the reaction [Zinc results in increased expression of CSF1 mRNA] (PMID 12112025)
- Diethylhexyl Phthalate inhibits the reaction [Cycloheximide results in decreased degradation of CSNK2B protein] (PMID 37302538)
- TNFAIP1 protein inhibits the reaction [Cycloheximide results in decreased degradation of CSNK2B protein] (PMID 37302538)
- Phenobarbital affects the reaction [Cycloheximide results in decreased expression of CTNNB1 protein] (PMID 27693619)
- Tetrachlorodibenzodioxin promotes the reaction [Cycloheximide results in decreased expression of CTNNB1 protein] (PMID 39880321)
- benzyloxycarbonylleucyl-leucyl-leucine aldehyde promotes the reaction [Cycloheximide results in increased expression of CYP1A1 mRNA] (PMID 17606337)
- Cycloheximide affects the reaction [Benzo(a)pyrene results in increased expression of CYP1A1 mRNA] (PMID 1849469)
- Cycloheximide inhibits the reaction [Tetrachlorodibenzodioxin results in increased expression of CYP1A1 mRNA] (PMID 1321828)
- Cycloheximide promotes the reaction [6-(4-diethylamino)phenyl-7-chloro-5,8-quinolinedione results in increased expression of CYP1A1 mRNA] (PMID 11710520)
- Cycloheximide promotes the reaction [Cadmium Chloride results in increased expression of CYP1A1 mRNA] (PMID 17606337)
- Cycloheximide promotes the reaction [Copper results in increased expression of CYP1A1 mRNA] (PMID 16093525)
- Cycloheximide promotes the reaction [Lead results in increased expression of CYP1A1 mRNA] (PMID 16093525)
- Cycloheximide promotes the reaction [Mercury results in increased expression of CYP1A1 mRNA] (PMID 16093525)
- Cycloheximide promotes the reaction [Methylcholanthrene results in increased expression of CYP1A1 mRNA] (PMID 20570689, 9233375)
- Cycloheximide promotes the reaction [Semaxinib results in increased expression of CYP1A1 mRNA] (PMID 28424418)
- Cycloheximide promotes the reaction [sodium arsenite results in increased expression of CYP1A1 mRNA] (PMID 17606337)
- Cycloheximide promotes the reaction [Tetrachlorodibenzodioxin results in increased expression of CYP1A1 mRNA] (PMID 10777561, 12111005, 15371557)
- Dactinomycin promotes the reaction [Cycloheximide results in increased expression of CYP1A1 mRNA] (PMID 1934297)
- [Piperonyl Butoxide co-treated with Cycloheximide] results in increased expression of CYP1A1 mRNA (PMID 9233375)
- Cycloheximide affects the reaction [Benzo(a)pyrene results in increased expression of CYP1A2 mRNA] (PMID 1849469)
- Cycloheximide inhibits the reaction [Rosiglitazone results in increased expression of ELOVL3 mRNA] (PMID 17726147)
- Cycloheximide inhibits the reaction [Oxygen deficiency results in increased expression of EPO mRNA] (PMID 10756076)
- FBXW7 protein promotes the reaction [NFKB1 gene mutant form inhibits the reaction [arsenite inhibits the reaction [Cycloheximide inhibits the reaction [benzyloxycarbonylleucyl-leucyl-leucine aldehyde results in decreased degradation of and results in increased expression of MYC protein]]]] (PMID 24457827)
- Cycloheximide inhibits the reaction [NGF protein results in increased expression of FOS protein] (PMID 20495008)
- Cycloheximide inhibits the reaction [arsenite results in increased activity of [GCLC protein binds to GCLM protein]] (PMID 19328227)
- Cycloheximide inhibits the reaction [arsenite results in increased expression of GCLC mRNA] (PMID 19328227)
- Cycloheximide inhibits the reaction [arsenite results in increased expression of [GCLC protein binds to GCLM protein]] (PMID 19328227)
- Cycloheximide inhibits the reaction [diphenylarsinic acid results in increased expression of GCLC protein] (PMID 17628625)
- Cycloheximide inhibits the reaction [arsenite results in increased expression of GCLM mRNA] (PMID 19328227)
- triptolide promotes the reaction [Cycloheximide results in decreased expression of GPX4 protein] (PMID 38960301)
- benzyloxycarbonylleucyl-leucyl-leucine aldehyde inhibits the reaction [Cycloheximide inhibits the reaction [Lead results in increased expression of GSTA1 mRNA]] (PMID 16243960)
- benzyloxycarbonylleucyl-leucyl-leucine aldehyde inhibits the reaction [Cycloheximide inhibits the reaction [Mercury results in increased expression of GSTA1 mRNA]] (PMID 16243960)
- benzyloxycarbonylleucyl-leucyl-leucine aldehyde inhibits the reaction [Cycloheximide inhibits the reaction [Tetrachlorodibenzodioxin results in increased expression of GSTA1 mRNA]] (PMID 16243960)
- benzyloxycarbonylleucyl-leucyl-leucine aldehyde inhibits the reaction [Cycloheximide promotes the reaction [Copper results in decreased expression of GSTA1 mRNA]] (PMID 16243960)
- Cycloheximide inhibits the reaction [Lead results in increased expression of GSTA1 mRNA] (PMID 16243960)
- Cycloheximide inhibits the reaction [Mercury results in increased expression of GSTA1 mRNA] (PMID 16243960)
- Cycloheximide inhibits the reaction [Tetrachlorodibenzodioxin results in increased expression of GSTA1 mRNA] (PMID 16243960)
- Cycloheximide promotes the reaction [Copper results in decreased expression of GSTA1 mRNA] (PMID 16243960)
- Cycloheximide inhibits the reaction [benzyloxycarbonylleucyl-leucyl-leucine aldehyde results in increased expression of HIF1A protein] (PMID 23593480)
- Cycloheximide inhibits the reaction [Polystyrenes analog results in increased expression of HIF1A protein] (PMID 36709824)
- Cycloheximide inhibits the reaction [Cadmium Chloride results in increased expression of HMOX1 mRNA] (PMID 12441344)
- Cycloheximide inhibits the reaction [fisetin results in increased expression of HMOX1 protein] (PMID 30076913)
- Cycloheximide inhibits the reaction [puerarin results in increased expression of HMOX1 protein] (PMID 20060010)
- Cycloheximide inhibits the reaction [Quercetin results in increased expression of HMOX1 protein] (PMID 15876423)
- Cycloheximide inhibits the reaction [Triterpenes analog results in increased expression of HMOX1 protein] (PMID 25239868)
- Cycloheximide inhibits the reaction [IGF1 protein affects the metabolism of 1,2-diacylglycerol] (PMID 2120207)
- Cycloheximide inhibits the reaction [Lipopolysaccharides results in increased expression of IL10 mRNA] (PMID 22183712)
- Cycloheximide inhibits the reaction [Glucose results in increased secretion of IL17A protein] (PMID 18310510)
- T0901317 inhibits the reaction [Cycloheximide results in decreased expression of IL5 protein] (PMID 23150660)
- Cycloheximide inhibits the reaction [Doxorubicin results in decreased expression of IVNS1ABP mRNA] (PMID 17016628)
- Cycloheximide inhibits the reaction [benzyloxycarbonylleucyl-leucyl-leucine aldehyde results in increased expression of JUN protein] (PMID 23593480)
- LEP protein inhibits the reaction [Cycloheximide results in decreased expression of LEPR protein] (PMID 31199479)
- 2-(2-amino-3-methoxyphenyl)-4H-1-benzopyran-4-one inhibits the reaction [Cycloheximide results in increased expression of MAP2K1 mRNA] (PMID 23237828)
- Cycloheximide inhibits the reaction [Cyclosporine results in increased phosphorylation of MAPK1 protein] (PMID 22155090)
- Pertussis Toxin inhibits the reaction [TAS2R105 protein affects the reaction [Cycloheximide results in increased phosphorylation of MAPK1 protein]] (PMID 15087236)
- Cycloheximide inhibits the reaction [Cyclosporine results in increased phosphorylation of MAPK3 protein] (PMID 22155090)
- Pertussis Toxin inhibits the reaction [TAS2R105 protein affects the reaction [Cycloheximide results in increased phosphorylation of MAPK3 protein]] (PMID 15087236)
- 2-(2-amino-3-methoxyphenyl)-4H-1-benzopyran-4-one inhibits the reaction [[Cycloheximide co-treated with 4-(1-phenylethyl)-1,3-benzenediol] results in increased degradation of MITF protein] (PMID 30849679)
- [Cycloheximide co-treated with 4-(1-phenylethyl)-1,3-benzenediol] results in increased degradation of MITF protein (PMID 30849679)
- Cycloheximide inhibits the reaction [Tretinoin results in increased expression of MMP13 mRNA] (PMID 16350840)
- 2-tert-butylhydroquinone promotes the reaction [Cycloheximide results in increased expression of MT1 mRNA] (PMID 14998373)
- Cycloheximide promotes the reaction [2-tert-butylhydroquinone results in increased expression of MT1 mRNA] (PMID 14998373)
- Cycloheximide promotes the reaction [arsenic trichloride results in increased expression of MT1 mRNA] (PMID 19276070)
- MTF1 protein affects the reaction [Cycloheximide promotes the reaction [arsenic trichloride results in increased expression of MT1 mRNA]] (PMID 19276070)
- MTF1 protein affects the reaction [Cycloheximide results in increased expression of MT1 mRNA] (PMID 19276070)
- arsenite inhibits the reaction [Cycloheximide inhibits the reaction [benzyloxycarbonylleucyl-leucyl-leucine aldehyde results in decreased degradation of and results in increased expression of MYC protein]] (PMID 24457827)
- Cycloheximide inhibits the reaction [benzyloxycarbonylleucyl-leucyl-leucine aldehyde results in decreased degradation of and results in increased expression of MYC protein] (PMID 24457827)
- Cycloheximide inhibits the reaction [benzyloxycarbonylleucyl-leucyl-leucine aldehyde results in increased expression of MYC protein] (PMID 23593480)
- NFKB1 gene mutant form inhibits the reaction [arsenite inhibits the reaction [Cycloheximide inhibits the reaction [benzyloxycarbonylleucyl-leucyl-leucine aldehyde results in decreased degradation of and results in increased expression of MYC protein]]] (PMID 24457827)
- Melatonin promotes the reaction [Cycloheximide results in decreased expression of NEDD4 protein] (PMID 31325559)
- [benzyloxycarbonylleucyl-leucyl-leucine aldehyde co-treated with Cycloheximide] results in increased expression of NFE2L2 protein (PMID 14510636)
- benzyloxycarbonylleucyl-leucyl-leucine aldehyde inhibits the reaction [Cycloheximide inhibits the reaction [Particulate Matter analog results in increased expression of NFE2L2 protein]] (PMID 15322212)
- benzyloxycarbonylleucyl-leucyl-leucine aldehyde inhibits the reaction [Cycloheximide inhibits the reaction [Vehicle Emissions analog results in increased expression of NFE2L2 protein]] (PMID 15322212)
- Cycloheximide inhibits the reaction [Cadmium Chloride results in increased expression of and results in increased activity of NFE2L2 protein] (PMID 12441344)
- Cycloheximide inhibits the reaction [Particulate Matter analog results in increased expression of NFE2L2 protein] (PMID 15322212)
- Cycloheximide inhibits the reaction [Vehicle Emissions analog results in increased expression of NFE2L2 protein] (PMID 15322212)
- Exenatide inhibits the reaction [Cycloheximide results in decreased expression of NFE2L2 protein] (PMID 27939242)
- Cycloheximide inhibits the reaction [NGF protein results in increased expression of SOD2 protein] (PMID 20495008)
- benzyloxycarbonylleucyl-leucyl-leucine aldehyde inhibits the reaction [Cycloheximide inhibits the reaction [Lead results in increased expression of NQO1 mRNA]] (PMID 16243960)
- benzyloxycarbonylleucyl-leucyl-leucine aldehyde inhibits the reaction [Cycloheximide inhibits the reaction [Mercury results in increased expression of NQO1 mRNA]] (PMID 16243960)
- benzyloxycarbonylleucyl-leucyl-leucine aldehyde inhibits the reaction [Cycloheximide inhibits the reaction [Tetrachlorodibenzodioxin results in increased expression of NQO1 mRNA]] (PMID 16243960)
- benzyloxycarbonylleucyl-leucyl-leucine aldehyde inhibits the reaction [Cycloheximide promotes the reaction [Copper results in decreased expression of NQO1 mRNA]] (PMID 16243960)
- Cycloheximide inhibits the reaction [2-tert-butylhydroquinone results in increased expression of NQO1 mRNA] (PMID 14510636)
- Cycloheximide inhibits the reaction [arsenite results in increased expression of NQO1 mRNA] (PMID 18474416)
- Cycloheximide inhibits the reaction [Cadmium results in increased expression of NQO1 mRNA] (PMID 18474416)
